L-arginine biosynthesis in Streptococcus uberis (strain ATCC BAA-854 / 0140J)

Class: Amino-acid biosynthesis

Sub-pathway: carbamoyl phosphate from bicarbonate
Step 1 of 1: Carbamoyl phosphate synthase large chain, gene carB (SUB0735), UniProt B9DRV7, EC 6.3.4.16, 6.3.5.5
  hydrogencarbonate + L-glutamine + 2 ATP + H2O = carbamoyl phosphate + L-glutamate + 2 ADP + phosphate + 2 H(+) [RHEA:18633]
  hydrogencarbonate + NH4(+) + 2 ATP = carbamoyl phosphate + 2 ADP + phosphate + 2 H(+) [RHEA:18029]
  Cofactors: Mg(2+), Mn(2+)
  Function: Large subunit of the glutamine-dependent carbamoyl phosphate synthetase (CPSase). CPSase catalyzes the formation of carbamoyl phosphate from the ammonia moiety of glutamine, carbonate, and phosphate donated by ATP, constituting the first step of 2 biosynthetic pathways, one leading to arginine and/or urea and the other to pyrimidine nucleotides. The large subunit (synthetase) binds the substrates ammonia (free or transferred from glutamine from the small subunit), hydrogencarbonate and ATP and carries out an ATP-coupled ligase reaction, activating hydrogencarbonate by forming carboxy phosphate which reacts with ammonia to form carbamoyl phosphate.
  Evidence for the pathway: by sequence model

Sub-pathway: L-arginine from L-ornithine and carbamoyl phosphate
Step 2 of 3: Argininosuccinate synthase, gene argG (SUB1669), UniProt B9DVV9, EC 6.3.4.5
  L-citrulline + L-aspartate + ATP = 2-(N(omega)-L-arginino)succinate + AMP + diphosphate + H(+) [RHEA:10932]
  Location: Cytoplasm
  Evidence for the pathway: by sequence model
Step 3 of 3: Argininosuccinate lyase, gene argH (SUB1668), UniProt B9DVV8, EC 4.3.2.1
  2-(N(omega)-L-arginino)succinate = fumarate + L-arginine [RHEA:24020]
  Location: Cytoplasm
  Evidence for the pathway: by sequence model
